Enzyme: 3-demethoxyubiquinol 3-hydroxylase
EC 1.14.99.60
Class: Oxidoreductases > Acting on paired donors, with incorporation or reduction of molecular oxygen > Miscellaneous
Systematic name: 5-methoxy-2-methyl-3-(all-trans-polyprenyl)benzene-1,4-diol,acceptor:oxygen oxidoreductase (5-hydroxylating)
Also called: 6-methoxy-3-methyl-2-(all-trans-polyprenyl)-1,4-benzoquinol 5-hydroxylase; ubiF (gene name); 6-methoxy-3-methyl-2-(all-trans-polyprenyl)-1,4-benzoquinol,acceptor:oxygen oxidoreductase (5-hydroxylating)

Reaction:
5-methoxy-2-methyl-3-(all-trans-polyprenyl)benzene-1,4-diol + a reduced acceptor + O2 = 3-demethylubiquinol + acceptor + H2O

Reactions in KEGG:
5-Methoxy-2-methyl-3-(all-trans-polyprenyl)benzene-1,4-diol + Reduced acceptor + Oxygen <=> 3-Demethylubiquinol + Acceptor + H2O (R12067)

Substrates:
5-methoxy-2-methyl-3-(all-trans-polyprenyl)benzene-1,4-diol; reduced acceptor; O2

Products:
3-demethylubiquinol; acceptor; H2O

Pathways:
Ubiquinone and other terpenoid-quinone biosynthesis (map00130)
Metabolic pathways (map01100)
Biosynthesis of secondary metabolites (map01110)

Comment:
This prokaryotic enzyme catalyses the last hydroxylation reaction during the biosynthesis of ubiquinone. The eukaryotic enzyme is classified under EC 1.14.13.253, 3-demethoxyubiquinone 3-hydroxylase (NADH).

Orthologs:
3-demethoxyubiquinol 3-hydroxylase (ubiF, K03184): E. coli ubiF
3-demethoxyubiquinol 3-hydroxylase (coq7, K06134): human COQ7; budding yeast CAT5

History:
EC 1.14.99.60 created 2018, modified 2024

References:
Kwon O et al. Ubiquinone (coenzyme Q) biosynthesis in Escherichia coli: identification of the ubiF gene. FEMS Microbiol Lett 186:157-61 (2000) PMID:10802164
